peptidoglycan biosynthesis I (meso-diaminopimelate containing)

Source: MetaCyc pathway diagram

Identifier: PEPTIDOGLYCANSYN-PWY

Processes:
1. phosphoenolpyruvate + UDP-N-acetyl-α-D-glucosamine => UDP-N-acetyl-α-D-glucosamine-enolpyruvate + phosphate
   catalysed by: MurZ (inhibited by fosfomycin); MurA (inhibited by bromoacetate, UDP-N-acetyl-α-D-muramate, fosfomycin, UDP-N-acetyl-α-D-glucosamine 3'-phosphate); MurA (inhibited by fosfomycin); MurA
2. H+ + NADPH + UDP-N-acetyl-α-D-glucosamine-enolpyruvate => UDP-N-acetyl-α-D-muramate + NADP+
   catalysed by: MurB
3. ala + ATP + UDP-N-acetyl-α-D-muramate => H+ + UDP-N-acetyl-α-D-muramoyl-L-alanine + ADP + phosphate
   catalysed by: MurC; MurC (needs or is activated by Mn2+, Mg2+) (inhibited by β-fluoro-L-alanine, 3-chloro-L-alanine, 3-nitrilo-L-alanine)
4. glu <=> D-glt
   catalysed by: MurI (needs or is activated by UDP-N-acetyl-α-D-muramoyl-L-alanine); MurI (inhibited by 3-chloro-D-alanine); MurI
5. ATP + UDP-N-acetyl-α-D-muramoyl-L-alanine + D-glt => phosphate + H+ + UDP-N-acetyl-α-D-muramoyl-L-alanyl-D-glutamate + ADP
   catalysed by: MurD (needs or is activated by Co2+, Mg2+, Mn2+); MurD; MurD (needs or is activated by K+, Mg2+) (inhibited by DDP-N-acetylmuramoyl-L-alanyl-D-glutamate, phosphate, UDP-N-acetyl-α-D-muramoyl-L-alanyl-D-glutamate)
6. UDP-N-acetyl-α-D-muramoyl-L-alanyl-D-glutamate + ATP + meso-diaminopimelate => ADP + phosphate + UDP-N-acetyl-α-D-muramoyl-L-alanyl-γ-D-glutamyl-meso-2,6-diaminopimelate + H+
   catalysed by: MurE (needs or is activated by K+, phosphate) (inhibited by UDP-N-acetyl-α-D-muramate, N-acetylmuramate(alpha-methyl)-L-alanyl-D-glutamate, UDP-N-acetyl-α-D-muramoyl-L-alanine, 1-phospho-N-acetylmuramoyl-L-alanyl-D-glutamate, UDP-N-acetyl-α-D-muramoyl-L-alanyl-γ-D-glutamyl-meso-2,6-diaminopimelate, UDP-N-acetyl-α-D-glucosamine, N-acetylmuramate(beta-methyl)-L-alanyl-D-glutamate, UDP); MurE
7. 2 D-ala + ATP => H+ + D-alanyl-D-alanine + phosphate + ADP
   catalysed by: Ddl (needs or is activated by K+) (inhibited by D-cycloserine); DdlA (inhibited by D-alanyl-D-alanine, D-cycloserine, an aminoalkylphosphinate); DdlB (inhibited by an aminoalkylphosphinate, D-cycloserine, D-alanyl-D-alanine); Ddl (inhibited by D-cycloserine)
8. UDP-N-acetyl-α-D-muramoyl-L-alanyl-γ-D-glutamyl-meso-2,6-diaminopimelate + ATP + D-alanyl-D-alanine => H+ + UDP-N-acetyl-α-D-muramoyl-L-alanyl-γ-D-glutamyl-meso-2,6-diaminopimeloyl-D-alanyl-D-alanine + ADP + phosphate
   catalysed by: MurF; MurF (inhibited by a UDP-N-acetylmuramoyl-pentapeptide, a DDP-N-acetylmuramoyl-pentapeptide)
9. di-trans,octa-cis-undecaprenyl phosphate + UDP-N-acetyl-α-D-muramoyl-L-alanyl-γ-D-glutamyl-meso-2,6-diaminopimeloyl-D-alanyl-D-alanine => UMP + undecaprenyldiphospho-N-acetylmuramoyl-L-alanyl-γ-D-glutamyl-meso-2,6-diaminopimeloyl-D-alanyl-D-alanine
   catalysed by: MraY [plasma membrane] (needs or is activated by Mg2+ [plasma membrane]) (inhibited by a tunicamycin [plasma membrane])
10. UDP-N-acetyl-α-D-glucosamine + undecaprenyldiphospho-N-acetylmuramoyl-L-alanyl-γ-D-glutamyl-meso-2,6-diaminopimeloyl-D-alanyl-D-alanine <=> lipid II (meso diaminopimelate containing) + H+ + UDP
   catalysed by: MurG [plasma membrane]
